Possible Homo sapiens genes, matched automatically to the figure's text: TRAF2, TRAF3, RELB, CXCL12, CXCL13

Caption: When unstimulated, only small amounts of NIK are expressed, which are immediately degraded by the TRAF3-TRAF2-cIAP1/2 complex. TRAF3 binds to NIK while TRAF2 acts as a bridge between TRAF3 and cIAP1/2, allowing for cIAP1/2-mediated lysine-48 polyubiquitination of NIK and subsequent proteasomal degradation. However, when a TNFR family member is activated, the TRAF3-TRAF2-cIAP1/2 complex is recruited to the receptor. This leads to an accumulation of TRAF2, which results in cIAP1/2 lysine-63 polyubiquitination and a shift in ligase activity of cIAP1/2 towards TRAF3 via lysine-48. The polyubiquitination and degradation of TRAF3 leads to an increase in NIK. Stabilized NIK is then free to interact with and phosphorylate IKKα. p100 is phosphorylated by active IKKα, further processed by lysine-856 polyubiquitinatation and degraded, leaving active p52. p52 and RelB are then free to translocate into the nucleus.
Paper: Modulating Inflammation through the Negative Regulation of NF-κB Signaling. Daniel E. Rothschild, et al. J Leukoc Biol. 2018 Feb 1 :10.1002/JLB.3MIR0817-346RRR. PMC6135699, F3
Pathway figure: Modulating Inflammation through the Negative Regulation of NFKB Signaling
